Pim1 (Pim1, proto-oncogene, serine/threonine kinase)
Mus musculus, PhosphoSitePlus kinase-substrate dataset

Notation: residue and position, then seven residues on each side, with modifiable residues in lower case

Substrates (7):
- Notch1 (notch 1): S2152 GkkARkPsTkGLACG (in vivo and in vitro, human kinase)
- Myc (Myc proto-oncogene, bHLH transcription factor): S344 AkRAKLDsGRVLKQI in Myc_N (in vivo and in vitro, human kinase)
- Rps6 (ribosomal protein S6): S235 IAKRRRLssLRAsts (in vivo, human kinase); S236 AKRRRLssLRAstsK (in vivo, human kinase)
- Notch3 (notch 3): S1673 ARRKREHsTLWFPEG (in vivo and in vitro)
- Eif4ebp1 (eukaryotic translation initiation factor 4E binding protein 1): S64 FLMECRNsPVAKtPP in eIF_4EBP (in vivo, human kinase)
- Bad (BCL2-associated agonist of cell death): S112 ETRsRHssyPAGtEE in Bcl-2_BAD (in vivo and in vitro); S136 PFRGRsRsAPPNLWA in Bcl-2_BAD (in vitro); S112 ETRsRHssyPAGtEE in Bcl-2_BAD (in vivo and in vitro, human kinase); S155 GRELRRMsDEFEGsF in Bcl-2_BAD (in vivo and in vitro, human kinase); S136 PFRGRsRsAPPNLWA in Bcl-2_BAD (in vivo and in vitro, human kinase)
- Cxcr4 (C-X-C motif chemokine receptor 4): S346 GKRGGHssVsTESEs (in vitro, human kinase)
